MNXR137411: C-22 sterol desaturase (NAD)

Reaction: NADH (MNXM10) + 5-dehydroepisterol (MNXM1370323) + H(+) (MNXM1) + O2 (MNXM735438) = ergosta-5,7,22,24(28)-tetraen-3beta-ol (MNXM1109) + NAD(+) (MNXM8) + 2 H2O (WATER)
Mass and charge balanced.
Compounds:
- NADH (MNXM10; chebi:57945), C21H27N7O14P2, charge -2, SMILES NC(=O)C1=CN([C@@H]2O[C@H](COP(=O)([O-])OP(=O)([O-])OC[C@H]3O[C@@H](N4C=NC5=C4N=CN=C5N)[C@H](O)[C@@H]3O)[C@@H](O)[C@H]2O)C=CC1
- 5-dehydroepisterol (MNXM1370323; chebi:52972), C28H44O, charge 0, SMILES C=C(CC[C@@H](C)[C@H]1CC[C@H]2C3=CC=C4C[C@@H](O)CC[C@]4(C)[C@H]3CC[C@]12C)C(C)C
- H(+) (MNXM1; mnx:PROTON), H, charge 1, SMILES [H+]
- O2 (MNXM735438; chebi:15379), O2, charge 0, SMILES O=O
- ergosta-5,7,22,24(28)-tetraen-3beta-ol (MNXM1109; chebi:18249), C28H42O, charge 0, SMILES C=C(/C=C/[C@@H](C)[C@H]1CC[C@H]2C3=CC=C4C[C@@H](O)CC[C@]4(C)[C@H]3CC[C@]12C)C(C)C
- NAD(+) (MNXM8; chebi:57540), C21H26N7O14P2, charge -1, SMILES NC(=O)C1=CC=C[N+]([C@@H]2O[C@H](COP(=O)([O-])OP(=O)([O-])OC[C@H]3O[C@@H](N4C=NC5=C4N=CN=C5N)[C@H](O)[C@@H]3O)[C@@H](O)[C@H]2O)=C1
- H2O (WATER; mnx:WATER), H2O, charge 0, SMILES [H]O[H]

The same reaction in each source database:
- ModelSEED rxn13234 (C-22 sterol desaturase (NAD); C22STDSx): NADH + O2 + H+ + 5,7,24(28)-Ergostatrienol = 2 H2O + NAD + 5,7,22,24(28)-Ergostatetraenol
